Dimethyl Fumarate
organism not stated, Comparative Toxicogenomics Database, MeSH D000069462

Dimethyl Fumarate results in increased activity of protein:
- NFE2L2 (PMID 35870111)
